MNXR182833: TrnRxn_cpd27293

Reaction: iodoacetic acid [side 1] = iodoacetic acid [side 2]
Mass and charge balanced. Transport between compartments.

The same reaction in each source database:
- ModelSEED rxn39230 (TrnRxn_cpd27293): 2-iodoacetate [inside] = 2-iodoacetate [outside]
